Caption: Model of FAK FERM-mediated p53 turnover and cell survival. FAK can function with integrins and growth factor receptors to promote cell survival through signaling cascades such as Akt that can activate ubiquitin E3-ligases such as Mdm2 to maintain low p53 levels. This canonical survival pathway involves FAK kinase activity (left). Under reduced integrin adhesion or conditions of cellular stress, FAK leaves focal contacts sites. This increases the cytoplasmic pool of FAK and enhances FAK nuclear accumulation via FAK-FERM-mediated targeting. Nuclear FAK acts as a scaffold to stabilize a p53-Mdm2 complex, leading to p53 polyubiquitination, and subsequent p53 degradation by nuclear or cytoplasmic proteasomes. This regulatory connection between FAK and p53 is dependent on the FAK FERM domain, but does not require FAK kinase activity (right).
Paper: Nuclear FAK promotes cell proliferation and survival through FERM-enhanced p53 degradation. Ssang-Taek Lim, et al. Mol Cell. ;29(1):9-22. PMC2234035, Figure 7
Pathway figure: FAK FERM-mediated p53 turnover and cell survival
